Ovalbumin (part 10 of 10)
Mus musculus, Comparative Toxicogenomics Database, MeSH D010047

- [Ovalbumin co-treated with Ozone] results in increased positive regulation of eosinophil extravasation, in Lung (PMID 34285515)
- Ovalbumin results in increased positive regulation of eosinophil extravasation, in Lung (PMID 27117312, 29737898, 30608172)
- Ozone promotes the reaction [Ovalbumin results in increased positive regulation of eosinophil extravasation], in Lung (PMID 34146326)
- Particulate Matter promotes the reaction [[ovalbumin-alum co-treated with Ovalbumin] results in increased positive regulation of eosinophil extravasation], in Nasal Mucosa (PMID 30481581)
- Polymyxin B inhibits the reaction [[Ovalbumin co-treated with Dust] results in increased positive regulation of eosinophil extravasation], in Lung (PMID 26882889)
- TLR2 gene mutant form promotes the reaction [[Ovalbumin co-treated with Dust] results in increased positive regulation of eosinophil extravasation], in Lung (PMID 26882889)
- TLR4 gene mutant form promotes the reaction [[Ovalbumin co-treated with Dust] results in increased positive regulation of eosinophil extravasation], in Lung (PMID 26882889)
- ginsenoside Re promotes the reaction [Ovalbumin results in increased positive regulation of humoral immune response mediated by circulating immunoglobulin], in Spleen, Leukocytes (PMID 17193304)
- MYD88 gene mutant form inhibits the reaction [[Ovalbumin co-treated with Dust] results in increased positive regulation of humoral immune response mediated by circulating immunoglobulin], in Lung (PMID 26882889)
- notoginsenoside R1 promotes the reaction [Ovalbumin results in increased positive regulation of humoral immune response mediated by circulating immunoglobulin], in Spleen, Leukocytes (PMID 17193304)
- [Ovalbumin co-treated with Dust] results in increased positive regulation of humoral immune response mediated by circulating immunoglobulin, in Lung (PMID 26882889)
- Ovalbumin results in increased positive regulation of humoral immune response mediated by circulating immunoglobulin, in Plasma (PMID 17193304)
- Ovalbumin results in increased positive regulation of humoral immune response mediated by circulating immunoglobulin, in Serum (PMID 34624383)
- Polymyxin B inhibits the reaction [[Ovalbumin co-treated with Dust] results in increased positive regulation of humoral immune response mediated by circulating immunoglobulin], in Lung (PMID 26882889)
- 2-(2-amino-3-methoxyphenyl)-4H-1-benzopyran-4-one inhibits the reaction [Particulate Matter promotes the reaction [[ovalbumin-alum co-treated with Ovalbumin] results in increased positive regulation of immunoglobulin production]], in Serum (PMID 30481581)
- Decitabine inhibits the reaction [Particulate Matter promotes the reaction [[ovalbumin-alum co-treated with Ovalbumin] results in increased positive regulation of immunoglobulin production]], in Serum (PMID 30481581)
- [ovalbumin-alum co-treated with Ovalbumin] results in increased positive regulation of immunoglobulin production, in Serum (PMID 30481581)
- Ovalbumin results in increased positive regulation of immunoglobulin production, in Serum (PMID 28344896)
- Particulate Matter promotes the reaction [[ovalbumin-alum co-treated with Ovalbumin] results in increased positive regulation of immunoglobulin production], in Serum (PMID 30481581)
- Plant Extracts inhibits the reaction [Ovalbumin results in increased positive regulation of immunoglobulin production], in Serum (PMID 28344896)
- [Dibutyl Phthalate co-treated with Ovalbumin] results in increased positive regulation of inflammatory response, in Lung (PMID 38157815)
- olcegepant inhibits the reaction [[Dibutyl Phthalate co-treated with Ovalbumin] results in increased positive regulation of inflammatory response], in Lung (PMID 38157815)
- Benzofurans analog inhibits the reaction [Ovalbumin results in increased positive regulation of inflammatory response to antigenic stimulus], in Lung (PMID 30696844)
- montelukast inhibits the reaction [Ovalbumin results in increased positive regulation of inflammatory response to antigenic stimulus], in Lung (PMID 30696844)
- [ovalbumin-alum results in increased positive regulation of inflammatory response to antigenic stimulus] which results in increased susceptibility to Ovalbumin, in Nasal Mucosa (PMID 30481581)
- [ovalbumin-alum results in increased positive regulation of inflammatory response to antigenic stimulus] which results in increased susceptibility to Ovalbumin, in Lung (PMID 30696844)
- Ovalbumin results in increased positive regulation of inflammatory response to antigenic stimulus, in Lung (PMID 30696844)
- [Particulate Matter results in increased positive regulation of inflammatory response to antigenic stimulus] results in increased susceptibility to [ovalbumin-alum co-treated with Ovalbumin], in Nasal Mucosa (PMID 30481581)
- bisphenol A promotes the reaction [Ovalbumin results in increased positive regulation of lung goblet cell differentiation], in Bronchi, Respiratory Mucosa (PMID 29737898)
- Ovalbumin results in increased positive regulation of lung goblet cell differentiation, in Bronchi, Respiratory Mucosa (PMID 29737898)
- 1-(4-(6-bromobenzo(1,3)dioxol-5-yl)-3a,4,5,9b-tetrahydro-3H-cyclopenta(c)quinolin-8-yl)ethanone inhibits the reaction [Ovalbumin results in increased positive regulation of lymphocyte chemotaxis], in Nasal Mucosa (PMID 35533451)
- Benzofurans analog inhibits the reaction [Ovalbumin results in increased positive regulation of lymphocyte chemotaxis], in Lung (PMID 30696844)
- bisphenol A inhibits the reaction [1-(4-(6-bromobenzo(1,3)dioxol-5-yl)-3a,4,5,9b-tetrahydro-3H-cyclopenta(c)quinolin-8-yl)ethanone inhibits the reaction [Ovalbumin results in increased positive regulation of lymphocyte chemotaxis]], in Nasal Mucosa (PMID 35533451)
- bisphenol A promotes the reaction [Ovalbumin results in increased positive regulation of lymphocyte chemotaxis], in Nasal Mucosa (PMID 35533451)
- montelukast inhibits the reaction [Ovalbumin results in increased positive regulation of lymphocyte chemotaxis], in Lung (PMID 30696844)
- [Ovalbumin co-treated with bisphenol A] results in increased positive regulation of lymphocyte chemotaxis, in Lung (PMID 29737898)
- Ovalbumin results in increased positive regulation of lymphocyte chemotaxis, in Lung (PMID 29737898, 30696844)
- Ovalbumin results in increased positive regulation of lymphocyte chemotaxis, in Nasal Mucosa (PMID 35533451)
- [Ovalbumin co-treated with Ozone] results in increased positive regulation of lymphocyte migration, in Lung (PMID 34285515)
- Ovalbumin results in increased positive regulation of lymphocyte migration, in Lung (PMID 34285515)
- Ovalbumin results in increased positive regulation of lymphocyte proliferation, in Spleen, Cells, Cultured (PMID 28344896)
- CALCA protein promotes the reaction [[Dibutyl Phthalate co-treated with Ovalbumin] results in increased positive regulation of lymphoid progenitor cell differentiation], in Lung (PMID 38157815)
- [Dibutyl Phthalate co-treated with Ovalbumin] results in increased positive regulation of lymphoid progenitor cell differentiation, in Lung (PMID 38157815)
- olcegepant inhibits the reaction [[Dibutyl Phthalate co-treated with Ovalbumin] results in increased positive regulation of lymphoid progenitor cell differentiation], in Lung (PMID 38157815)
- Benzofurans analog inhibits the reaction [Ovalbumin results in increased positive regulation of macrophage chemotaxis], in Lung (PMID 30696844)
- montelukast inhibits the reaction [Ovalbumin results in increased positive regulation of macrophage chemotaxis], in Lung (PMID 30696844)
- [Ovalbumin co-treated with Acrolein] results in increased positive regulation of macrophage chemotaxis, in Lung (PMID 30608172)
- [Ovalbumin co-treated with Dust] results in increased positive regulation of macrophage chemotaxis, in Lung (PMID 26882889)
- Ovalbumin results in increased positive regulation of macrophage chemotaxis, in Lung (PMID 30608172, 30696844)
- Polymyxin B inhibits the reaction [[Ovalbumin co-treated with Dust] results in increased positive regulation of macrophage chemotaxis], in Lung (PMID 26882889)
- [Ovalbumin co-treated with bisphenol A] results in increased positive regulation of MHC class II biosynthetic process, in Mediastinum, Lymph Nodes (PMID 29737898)
- Ovalbumin results in increased positive regulation of microglial cell activation, in Olfactory Bulb, Microglia (PMID 34624383)
- [Ovalbumin results in increased positive regulation of microglial cell activation] which results in increased positive regulation of neuron apoptotic process, in Olfactory Bulb, Neurons (PMID 34624383)
- Quinpirole inhibits the reaction [Ovalbumin results in increased positive regulation of microglial cell activation], in Olfactory Bulb, Microglia (PMID 34624383)
- Quinpirole inhibits the reaction [[Ovalbumin results in increased positive regulation of microglial cell activation] which results in increased positive regulation of neuron apoptotic process], in Olfactory Bulb, Microglia (PMID 34624383)
- Benzofurans analog inhibits the reaction [Ovalbumin results in increased positive regulation of mucus secretion], in Lung (PMID 30696844)
- montelukast inhibits the reaction [Ovalbumin results in increased positive regulation of mucus secretion], in Lung (PMID 30696844)
- [Ovalbumin co-treated with Ozone] results in increased positive regulation of mucus secretion, in Lung (PMID 34760922)
- Ovalbumin results in increased positive regulation of mucus secretion, in Bronchi, Respiratory Mucosa (PMID 29737898)
- Ovalbumin results in increased positive regulation of mucus secretion, in Lung (PMID 30696844, 34285515, 34760922)
- Ozone promotes the reaction [Ovalbumin results in increased positive regulation of mucus secretion], in Lung (PMID 34285515)
- [Ovalbumin co-treated with bisphenol A] results in increased positive regulation of myeloid dendritic cell antigen processing and presentation, in Mediastinum, Lymph Nodes (PMID 29737898)
- Ovalbumin results in increased positive regulation of neuron apoptotic process, in Olfactory Bulb, Neurons (PMID 34624383)
- 1-(4-(6-bromobenzo(1,3)dioxol-5-yl)-3a,4,5,9b-tetrahydro-3H-cyclopenta(c)quinolin-8-yl)ethanone inhibits the reaction [Ovalbumin results in increased positive regulation of neutrophil chemotaxis], in Nasal Mucosa (PMID 35533451)
- [Antigens, Bacterial co-treated with Ovalbumin] results in increased positive regulation of neutrophil chemotaxis, in Lung (PMID 29067999)
- bisphenol A inhibits the reaction [1-(4-(6-bromobenzo(1,3)dioxol-5-yl)-3a,4,5,9b-tetrahydro-3H-cyclopenta(c)quinolin-8-yl)ethanone inhibits the reaction [Ovalbumin results in increased positive regulation of neutrophil chemotaxis]], in Nasal Mucosa (PMID 35533451)
- bisphenol A promotes the reaction [Ovalbumin results in increased positive regulation of neutrophil chemotaxis], in Nasal Mucosa (PMID 35533451)
- MYD88 gene mutant form inhibits the reaction [[Antigens, Bacterial co-treated with Ovalbumin] results in increased positive regulation of neutrophil chemotaxis], in Lung, Antigen-Presenting Cells (PMID 29067999)
- MYD88 gene mutant form inhibits the reaction [[Ovalbumin co-treated with IL33 protein] results in increased positive regulation of neutrophil chemotaxis], in Lung (PMID 29067999)
- [Ovalbumin co-treated with IL33 protein] results in increased positive regulation of neutrophil chemotaxis, in Lung (PMID 29067999)
- Ovalbumin results in increased positive regulation of neutrophil chemotaxis, in Nasal Mucosa (PMID 35533451)
- Benzofurans analog inhibits the reaction [Ovalbumin results in increased positive regulation of neutrophil extravasation], in Lung (PMID 30696844)
- bisphenol A promotes the reaction [Ovalbumin results in increased positive regulation of neutrophil extravasation], in Lung (PMID 29737898)
- Melatonin inhibits the reaction [Ozone promotes the reaction [Ovalbumin results in increased positive regulation of neutrophil extravasation]], in Lung (PMID 34146326)
- MYD88 gene mutant form inhibits the reaction [[Ovalbumin co-treated with Dust] results in increased positive regulation of neutrophil extravasation], in Lung (PMID 26882889)
- [Ovalbumin co-treated with Acrolein] results in increased positive regulation of neutrophil extravasation, in Lung (PMID 30608172)
- [Ovalbumin co-treated with Benzo(a)pyrene] results in increased positive regulation of neutrophil extravasation, in Jejunum (PMID 37267060)
- [Ovalbumin co-treated with Dust] results in increased positive regulation of neutrophil extravasation, in Lung (PMID 26882889)
- Ovalbumin results in increased positive regulation of neutrophil extravasation, in Lung (PMID 29737898, 30608172, 30696844)
- Ozone promotes the reaction [Ovalbumin results in increased positive regulation of neutrophil extravasation], in Lung (PMID 34146326, 34285515)
- Polymyxin B inhibits the reaction [[Ovalbumin co-treated with Dust] results in increased positive regulation of neutrophil extravasation], in Lung (PMID 26882889)
- TLR2 gene mutant form inhibits the reaction [[Ovalbumin co-treated with Dust] results in increased positive regulation of neutrophil extravasation], in Lung (PMID 26882889)
- TLR4 gene mutant form inhibits the reaction [[Ovalbumin co-treated with Dust] results in increased positive regulation of neutrophil extravasation], in Lung (PMID 26882889)
- Ovalbumin results in increased positive regulation of protein localization to cell surface, in Olfactory Bulb, Neurons (PMID 34624383)
- [Ovalbumin results in increased positive regulation of protein localization to cell surface] which affects the localization of GRIA1 protein, in Olfactory Bulb, Neurons (PMID 34624383)
- Quinpirole inhibits the reaction [Ovalbumin results in increased positive regulation of protein localization to cell surface], in Olfactory Bulb, Neurons (PMID 34624383)
- Quinpirole inhibits the reaction [[Ovalbumin results in increased positive regulation of protein localization to cell surface] which affects the localization of GRIA1 protein], in Olfactory Bulb, Neurons (PMID 34624383)
- Apigenin inhibits the reaction [[Ovalbumin results in increased positive regulation of protein localization to nucleus] which affects the localization of RELA protein], in Nasal Mucosa (PMID 36350155)
- Dexamethasone inhibits the reaction [Ovalbumin results in increased positive regulation of protein localization to nucleus], in Nasal Mucosa (PMID 36350155)
- Dexamethasone inhibits the reaction [[Ovalbumin results in increased positive regulation of protein localization to nucleus] which affects the localization of RELA protein], in Nasal Mucosa (PMID 36350155)
- [Ovalbumin co-treated with Acrolein] results in increased positive regulation of response to drug, in Lung (PMID 30608172)
- [[Ovalbumin co-treated with Acrolein] results in increased positive regulation of response to drug] which results in increased susceptibility to Methacholine Chloride, in Lung (PMID 30608172)
- Ovalbumin results in increased positive regulation of response to drug, in Lung (PMID 30608172)
- [Ovalbumin results in increased positive regulation of response to drug] which results in increased susceptibility to Methacholine Chloride, in Lung (PMID 30608172)
- Melatonin inhibits the reaction [Ozone promotes the reaction [Ovalbumin results in increased positive regulation of response to oxidative stress]], in Lung (PMID 34146326)
- Ovalbumin results in increased positive regulation of response to oxidative stress, in Lung (PMID 34146326)
- Ozone promotes the reaction [Ovalbumin results in increased positive regulation of response to oxidative stress], in Lung (PMID 34146326)
- 1-(4-(6-bromobenzo(1,3)dioxol-5-yl)-3a,4,5,9b-tetrahydro-3H-cyclopenta(c)quinolin-8-yl)ethanone inhibits the reaction [Ovalbumin results in increased positive regulation of T cell chemotaxis], in Nasal Mucosa (PMID 35533451)
- bisphenol A inhibits the reaction [1-(4-(6-bromobenzo(1,3)dioxol-5-yl)-3a,4,5,9b-tetrahydro-3H-cyclopenta(c)quinolin-8-yl)ethanone inhibits the reaction [Ovalbumin results in increased positive regulation of T cell chemotaxis]], in Nasal Mucosa (PMID 35533451)
- bisphenol A promotes the reaction [Ovalbumin results in increased positive regulation of T cell chemotaxis], in Nasal Mucosa (PMID 35533451)
- Ovalbumin results in increased positive regulation of T cell chemotaxis, in Nasal Mucosa (PMID 35533451)
- [Ovalbumin co-treated with alpha-galactosylceramide] results in increased positive regulation of T-helper 1 cell cytokine production, in Neck, Lymph Nodes, CD4-Positive T-Lymphocytes, Cells, Cultured (PMID 30803854)
- [ovalbumin-alum co-treated with Ovalbumin] results in increased positive regulation of T-helper 2 cell cytokine production, in CD4-Positive T-Lymphocytes (PMID 30481581)
- [[ovalbumin-alum co-treated with Ovalbumin] results in increased positive regulation of T-helper 2 cell cytokine production] which results in increased expression of IL4 protein, in CD4-Positive T-Lymphocytes (PMID 30481581)
- Particulate Matter promotes the reaction [[ovalbumin-alum co-treated with Ovalbumin] results in increased positive regulation of T-helper 2 cell cytokine production], in CD4-Positive T-Lymphocytes (PMID 30481581)
- Particulate Matter promotes the reaction [[[ovalbumin-alum co-treated with Ovalbumin] results in increased positive regulation of T-helper 2 cell cytokine production] which results in increased expression of IL4 protein], in CD4-Positive T-Lymphocytes (PMID 30481581)
- [Dibutyl Phthalate co-treated with Ovalbumin] results in increased positive regulation of type I hypersensitivity, in Lung (PMID 38157815)
- olcegepant inhibits the reaction [[Dibutyl Phthalate co-treated with Ovalbumin] results in increased positive regulation of type I hypersensitivity], in Lung (PMID 38157815)
- Ovalbumin results in increased positive regulation of type IV hypersensitivity, in Foot (PMID 36349590)
- pseurotin d inhibits the reaction [Ovalbumin results in increased positive regulation of type IV hypersensitivity], in Foot (PMID 36349590)
- bufotalin inhibits the reaction [Ovalbumin results in increased production of molecular mediator involved in inflammatory response], in Lymph Nodes, T-Lymphocytes, Regulatory, Serum (PMID 36455750)
- Ovalbumin results in increased production of molecular mediator involved in inflammatory response, in Lymph Nodes, T-Lymphocytes, Regulatory, Serum (PMID 36455750)
- Ovalbumin affects prostaglandin metabolic process, in Lung (PMID 32725971)
- [Ovalbumin affects prostaglandin metabolic process] which results in increased abundance of Prostaglandin D2, in Lung (PMID 32725971)
- Particulate Matter promotes the reaction [[Ovalbumin affects prostaglandin metabolic process] which results in increased abundance of Prostaglandin D2], in Lung (PMID 32725971)
- [Ovalbumin co-treated with Acrolein] results in increased protein oxidation, in Lung (PMID 30608172)
- Ovalbumin results in increased protein oxidation, in Lung (PMID 30608172)
- Curcumin inhibits the reaction [[[Ovalbumin co-treated with lipopolysaccharide, Escherichia coli O111 B4] affects reactive oxygen species metabolic process] which results in increased abundance of Reactive Oxygen Species], in Lung (PMID 34998855)
- [Dexamethasone co-treated with Curcumin] inhibits the reaction [[[Ovalbumin co-treated with lipopolysaccharide, Escherichia coli O111 B4] affects reactive oxygen species metabolic process] which results in increased abundance of Reactive Oxygen Species], in Lung (PMID 34998855)
- Dexamethasone inhibits the reaction [[[Ovalbumin co-treated with lipopolysaccharide, Escherichia coli O111 B4] affects reactive oxygen species metabolic process] which results in increased abundance of Reactive Oxygen Species], in Lung (PMID 34998855)
- [Ovalbumin co-treated with lipopolysaccharide, Escherichia coli O111 B4] affects reactive oxygen species metabolic process, in Lung (PMID 34998855)
- [[Ovalbumin co-treated with lipopolysaccharide, Escherichia coli O111 B4] affects reactive oxygen species metabolic process] which results in increased abundance of Reactive Oxygen Species, in Lung (PMID 34998855)
- bufotalin inhibits the reaction [Ovalbumin affects regulation of regulatory T cell differentiation], in Lymph Nodes, T-Lymphocytes, Regulatory (PMID 36455750)
- Ovalbumin affects regulation of regulatory T cell differentiation, in Lymph Nodes, T-Lymphocytes, Regulatory (PMID 36455750)
- 3'-O-(4-benzoyl)benzoyladenosine 5'-triphosphate promotes the reaction [[Ovalbumin results in decreased regulatory T cell differentiation] which results in decreased expression of FOXP3 protein], in Lung (PMID 29545090)
- Adenosine Triphosphate promotes the reaction [[Ovalbumin results in decreased regulatory T cell differentiation] which results in decreased expression of FOXP3 protein], in Lung (PMID 29545090)
- benzyloxycarbonyltyrosyl-valyl-alanyl-aspartic acid fluoromethyl ketone inhibits the reaction [[Ovalbumin results in decreased regulatory T cell differentiation] which results in decreased expression of FOXP3 protein], in Lung (PMID 29545090)
- Glyburide inhibits the reaction [[Ovalbumin results in decreased regulatory T cell differentiation] which results in decreased expression of FOXP3 protein], in Lung (PMID 29545090)
- Ovalbumin results in decreased regulatory T cell differentiation, in Lung (PMID 29545090)
- [Ovalbumin results in decreased regulatory T cell differentiation] which results in decreased expression of FOXP3 protein, in Lung (PMID 29545090)
- Ovalbumin promotes the reaction [Methacholine Chloride results in decreased respiratory system process], in Lung (PMID 33640443)
- [Ovalbumin co-treated with bisphenol A] affects response to environmental enrichment (PMID 31597243)
- Ovalbumin results in decreased superoxide dismutase activity, in Lung (PMID 33146439)
- syringin inhibits the reaction [Ovalbumin results in decreased superoxide dismutase activity], in Lung (PMID 33146439)
- [Dexamethasone co-treated with SB 239063] inhibits the reaction [[Air Pollutants results in increased abundance of Ozone] promotes the reaction [Ovalbumin results in increased T cell extravasation]], in Pulmonary Alveoli (PMID 24188200)
- Dexamethasone inhibits the reaction [Ovalbumin results in increased T cell extravasation], in Pulmonary Alveoli (PMID 24188200)
- Ovalbumin results in increased T cell extravasation, in Lung (PMID 29284473)
- Ovalbumin results in increased T cell extravasation, in Pulmonary Alveoli (PMID 23747851, 24188200, 25287866)
- Ozone promotes the reaction [Ovalbumin results in increased T cell extravasation], in Lung (PMID 29284473)
- 3'-O-(4-benzoyl)benzoyladenosine 5'-triphosphate promotes the reaction [[Ovalbumin results in increased T-helper 17 cell differentiation] which results in increased expression of IL17A protein], in Lung (PMID 29545090)
- Adenosine Triphosphate promotes the reaction [[Ovalbumin results in increased T-helper 17 cell differentiation] which results in increased expression of IL17A protein], in Lung (PMID 29545090)
- benzyloxycarbonyltyrosyl-valyl-alanyl-aspartic acid fluoromethyl ketone inhibits the reaction [[Ovalbumin results in increased T-helper 17 cell differentiation] which results in increased expression of IL17A protein], in Lung (PMID 29545090)
- Glyburide inhibits the reaction [[Ovalbumin results in increased T-helper 17 cell differentiation] which results in increased expression of IL17A protein], in Lung (PMID 29545090)
- Ovalbumin results in increased T-helper 17 cell differentiation, in Lung (PMID 29545090)
- [Ovalbumin results in increased T-helper 17 cell differentiation] which results in increased expression of IL17A protein, in Lung (PMID 29545090)
- 3'-O-(4-benzoyl)benzoyladenosine 5'-triphosphate promotes the reaction [[Ovalbumin results in decreased T-helper 1 cell differentiation] which results in decreased expression of IFNG protein], in Lung (PMID 29545090)
- Adenosine Triphosphate promotes the reaction [[Ovalbumin results in decreased T-helper 1 cell differentiation] which results in decreased expression of IFNG protein], in Lung (PMID 29545090)
- benzyloxycarbonyltyrosyl-valyl-alanyl-aspartic acid fluoromethyl ketone inhibits the reaction [[Ovalbumin results in decreased T-helper 1 cell differentiation] which results in decreased expression of IFNG protein], in Lung (PMID 29545090)
- benzyloxycarbonyltyrosyl-valyl-alanyl-aspartic acid fluoromethyl ketone promotes the reaction [Glyburide inhibits the reaction [[Ovalbumin results in decreased T-helper 1 cell differentiation] which results in decreased expression of IFNG protein]], in Lung (PMID 29545090)
- coomassie Brilliant Blue inhibits the reaction [[Ovalbumin results in decreased T-helper 1 cell differentiation] which results in decreased expression of IFNG protein], in Lung (PMID 29545090)
- Glyburide inhibits the reaction [[Ovalbumin results in decreased T-helper 1 cell differentiation] which results in decreased expression of IFNG protein], in Lung (PMID 29545090)
- Glyburide promotes the reaction [benzyloxycarbonyltyrosyl-valyl-alanyl-aspartic acid fluoromethyl ketone inhibits the reaction [[Ovalbumin results in decreased T-helper 1 cell differentiation] which results in decreased expression of IFNG protein]], in Lung (PMID 29545090)
- Ovalbumin results in decreased T-helper 1 cell differentiation, in Lung (PMID 29545090)
- [Ovalbumin results in decreased T-helper 1 cell differentiation] which results in decreased expression of IFNG protein, in Lung (PMID 29545090)
- Apigenin inhibits the reaction [Ovalbumin results in decreased T-helper 1 cell lineage commitment], in Nasal Mucosa (PMID 36350155)
- Dexamethasone inhibits the reaction [Ovalbumin results in decreased T-helper 1 cell lineage commitment], in Nasal Mucosa (PMID 36350155)
- Ovalbumin results in decreased T-helper 1 cell lineage commitment, in Nasal Mucosa (PMID 36350155)
- 3'-O-(4-benzoyl)benzoyladenosine 5'-triphosphate promotes the reaction [[Ovalbumin results in increased T-helper 2 cell differentiation] which results in increased expression of IL4 protein], in Lung (PMID 29545090)
- Adenosine Triphosphate promotes the reaction [[Ovalbumin results in increased T-helper 2 cell differentiation] which results in increased expression of IL4 protein], in Lung (PMID 29545090)
- benzyloxycarbonyltyrosyl-valyl-alanyl-aspartic acid fluoromethyl ketone inhibits the reaction [[Ovalbumin results in increased T-helper 2 cell differentiation] which results in increased expression of IL4 protein], in Lung (PMID 29545090)
- coomassie Brilliant Blue inhibits the reaction [[Ovalbumin results in increased T-helper 2 cell differentiation] which results in increased expression of IL4 protein], in Lung (PMID 29545090)
- Glyburide inhibits the reaction [[Ovalbumin results in increased T-helper 2 cell differentiation] which results in increased expression of IL4 protein], in Lung (PMID 29545090)
- Ovalbumin results in increased T-helper 2 cell differentiation, in Lung (PMID 29545090)
- [Ovalbumin results in increased T-helper 2 cell differentiation] which results in increased expression of IL4 protein, in Lung (PMID 29545090)
- Apigenin inhibits the reaction [Ovalbumin results in increased T-helper 2 cell lineage commitment], in Nasal Mucosa (PMID 36350155)
- Dexamethasone inhibits the reaction [Ovalbumin results in increased T-helper 2 cell lineage commitment], in Nasal Mucosa (PMID 36350155)
- Ovalbumin results in increased T-helper 2 cell lineage commitment, in Nasal Mucosa (PMID 36350155)
- [Nanotubes, Carbon co-treated with Ovalbumin] results in increased tissue remodeling, in Lung, Mucous Membrane (PMID 25807359)
- STAT1 protein affects the reaction [[Nanotubes, Carbon co-treated with Ovalbumin] results in increased tissue remodeling], in Lung, Mucous Membrane (PMID 25807359)
- [STAT1 protein affects the susceptibility to Ovalbumin] which affects tissue remodeling, in Lung, Mucous Membrane (PMID 25807359)
- [Dexamethasone co-treated with Curcumin] inhibits the reaction [[[Ovalbumin co-treated with lipopolysaccharide, Escherichia coli O111 B4] affects xenobiotic transport] which results in increased transport of Propidium], in Lung (PMID 34998855)
- [Ovalbumin co-treated with lipopolysaccharide, Escherichia coli O111 B4] affects xenobiotic transport, in Lung (PMID 34998855)
- [[Ovalbumin co-treated with lipopolysaccharide, Escherichia coli O111 B4] affects xenobiotic transport] which results in increased transport of Propidium, in Lung (PMID 34998855)
